Bordbar2011_TissueSpecific-Hepatocyte_MetabolicNetwork (BioModels MODEL1111070001): Transport, Peroxisomal
Organism: Homo sapiens
16 reactions.

- ADP [cytoplasm] + ATP [peroxisome] <=> ATP [cytoplasm] + ADP [peroxisome]. ATP/ADP transport, peroxisome, no gene assigned.
- Choloyl-CoA [peroxisome] <=> Choloyl-CoA [cytoplasm]. Bile acid intracellular transport, no gene assigned.
- CO2 [cytoplasm] <=> CO2 [peroxisome]. CO2 peroxisomal transport, no gene assigned.
- L-Carnitine [cytoplasm] + propionyl-carnitine [peroxisome] => propionyl-carnitine [cytoplasm] + L-Carnitine [peroxisome]. carnitine-propcarnitine carrier, peroxisomal, no gene assigned.
- Dimethylallyl diphosphate [peroxisome] <=> Dimethylallyl diphosphate [cytoplasm]. dimethylallyl diphosphate transport, peroxisome, no gene assigned.
- Formaldehyde [cytoplasm] <=> Formaldehyde [peroxisome]. formaldehyde transport, peroxisomal, no gene assigned.
- Glycine [cytoplasm] <=> Glycine [peroxisome]. glycine transport, peroxisomal, no gene assigned.
- Hydrogen peroxide [cytoplasm] <=> Hydrogen peroxide [peroxisome]. H2O2 transport, peroxisomal, no gene assigned.
- H2O [cytoplasm] <=> H2O [peroxisome]. H2O transport, peroxisomal, no gene assigned.
- Isopentenyl diphosphate [peroxisome] <=> Isopentenyl diphosphate [cytoplasm]. isopentenyl diphosphate transport, peroxisome, no gene assigned.
- (R)-Mevalonate [peroxisome] <=> (R)-Mevalonate [cytoplasm]. mevalonate transport, peroxisome, no gene assigned.
- O2 [cytoplasm] <=> O2 [peroxisome]. O2 transport, peroxisomal, no gene assigned.
- H+ [cytoplasm] + Phosphate [cytoplasm] <=> H+ [peroxisome] + Phosphate [peroxisome]. phosphate peroxisomal transport via proton symport, no gene assigned.
- Sarcosine [cytoplasm] <=> Sarcosine [peroxisome]. Sarcosine transport (peroxisomal), no gene assigned.
- Taurine [cytoplasm] <=> Taurine [peroxisome]. taurine transport, uniport (cytosol to peroxisome), no gene assigned.
- 3alpha,7alpha,12alpha-Trihydroxy-5beta-cholestanoate [cytoplasm] <=> 3alpha,7alpha,12alpha-Trihydroxy-5beta-cholestanoate [peroxisome]. lipid, flip-flop intracellular transport, no gene assigned.